A biochemical reaction

## Equation
4-Methylene-L-glutamine + H2O <=> 4-Methylene-L-glutamate + Ammonia

## Compounds
H2O (C00001, H2O)
Ammonia (C00014, NH3)
4-Methylene-L-glutamate (C00651, C6H9NO4)
4-Methylene-L-glutamine (C01109, C6H10N2O3)

## Substrate-product pairs
4-Methylene-L-glutamate / 4-Methylene-L-glutamine (RC00222)

## Pathways
C5-Branched dibasic acid metabolism (map00660)

Name of this reaction: 4-methylene-L-glutamine amidohydrolase
KEGG reaction R02712

## Enzymes
4-methyleneglutaminase (EC 3.5.1.67)

## Cross-references
RHEA: 14744
